EC 1.17.1.10: formate dehydrogenase (NADP(+))

Reaction catalysed:
- formate + NADP(+) = CO2 + NADPH
Comments:
- Characterized from the bacterium Moorella thermoacetica.
- It is extremely sensitive to oxygen.
- Formerly EC 1.2.1.43.
Class: Oxidoreductases (EC 1.-.-.-) > Acting on CH or CH2 groups (EC 1.17.-.-) > With NAD(+) or NADP(+) as acceptor (EC 1.17.1.-)
Rhea reactions: formate + NADP(+) = CO2 + NADPH (RHEA:12000)
Cofactors recorded on its proteins: [2Fe-2S] cluster (1), [4Fe-4S] cluster (1), W-bis(molybdopterin guanine dinucleotide) (1)

Swiss-Prot proteins (2 in 1 organisms):
- Neomoorella thermoacetica (Clostridium thermoaceticum): fdhA (P77908), fdhB (P77907)
